One subsystem of Escherichia coli str. B substr. BL21(DE3) (BioModels MODEL2408040002), a genome-scale metabolic model of Escherichia coli: 1 reaction and 4 genes.
The model assigns no subsystems; reactions are grouped by the KEGG pathway of their KEGG reaction, so a group may be only a fragment of its pathway.

1. Acetyl-CoA carboxylase, EC 6.4.1.2
   Acetyl-CoA + ATP + Bicarbonate -> ADP + H+ + Malonyl CoA + Phosphate  (cytosol)
   Genes: accC and accD and accB and accA

Subsystem: Aflatoxin biosynthesis